UBD: pathway-derived functional interactions
Reactome functional interaction network. Organism: Homo sapiens.

- UBD is functionally linked, without direction, to [same complex, shared input] ADRM1, NUB1, PSMA1, PSMA2, PSMA3, PSMA4, PSMA5, PSMA6, PSMA7, PSMB1, PSMB2, PSMB3, PSMB4, PSMB5, PSMB6, PSMB7, PSMC1, PSMC2, PSMC3, PSMC4, PSMC5, PSMC6, PSMD1, PSMD11, PSMD12, PSMD13, PSMD14, PSMD2, PSMD3, PSMD6, PSMD7, PSMD8, SEM1.